SynGO synapse annotation of Ap1g1
GO-CAM causal activity model. Organism: Rattus norvegicus.
Rationale: fig4:reserve pool replenishment inhibited. fig6:exocytosis not affected. fig7:bulk endocytosis not affected. rat primary neuronal cultures, rat cerebellar granule neurons. Antibody Anti-AP-1-gamma from BD Biosciences.. Experimental description: "Preparation, transfections, and immunofluorescence studies of rat cerebellar granule neurons (prepared from 7-d-old pups of either sex) were carried out according to previously described protocols (Tan et al., 2003; Clayton et al., 2009)."
Gene products: Ap1g1

Annotated activities:
1. activity of Ap1g1 [PMID 22539861]
   part of: synaptic vesicle budding from endosome (occurs in cerebellum) [PMID 22539861]